A biosynthetic gene cluster
Organism: Escherichia coli (NCBI taxon 562)
Biosynthetic class: ribosomal, RiPP (RiPP type LAP)
Locus: FM877811.1
Annotation: completeness unknown, quality questionable.

Genes, in cluster order
- mcbG (CAT00693.1): protein mcbG
- mcbF (CAT00694.1): protein mcbF. predicted role: transport
- mcbE (CAT00695.1): protein mcbE
- mcbD (CAT00696.1): protein mcbD. predicted role: biosynthetic; domains YcaO
- mcbC (CAT00697.1): protein mcbC. predicted role: biosynthetic; domains PF00881
- mcbB (CAT00698.1): protein mcbB. predicted role: biosynthetic, additional; domains TIGR04424
- mcbA (CAT00699.1): protein mcbA

References: PMID 19413755

This cluster makes microcin B17 (MIBiG BGC0000568).

Compounds
- microcin B17: bioactivity: antibacterial, antifungal, surfactant